MNXR201192: reaction in the MetaNetX namespace

Reaction: AH2 (MNXM1105763) + dihydroxyacetone phosphate (MNXM77) = A (MNXM35) + sn-glycerol 3-phosphate (MNXM66)
Not balanced or not checked.
Compounds:
- AH2 (MNXM1105763; chebi:17499), H4*, charge 0, SMILES [H][*]([H])([H])[H]
- dihydroxyacetone phosphate (MNXM77; chebi:57642), C3H5O6P, charge -2, SMILES O=C(CO)COP(=O)([O-])[O-]
- A (MNXM35; chebi:13193), H4*, charge 0, SMILES [H][*]([H])([H])[H]
- sn-glycerol 3-phosphate (MNXM66; chebi:57597), C3H7O6P, charge -2, SMILES O=P([O-])([O-])OC[C@H](O)CO

The same reaction in each source database:
- Rhea 68972: sn-glycerol 3-phosphate + A = dihydroxyacetone phosphate + AH2
